Organism: Homo sapiens

Complexes listed under this subunit:
[this subunit] x4 [PDB; PDB:4b7l, PDB:3fer, PDB:5dcp]

Subunit: FLNB